EC 3.4.21.35: tissue kallikrein (BRENDA) (part 3 of 6)
Reaction: Preferential cleavage of Arg-/- bonds in small molecule substrates. Highly selective action to release kallidin (lysyl-bradykinin) from kininogen involves hydrolysis of Met-/- or Leu-/-. The rat enzyme is unusual in liberating bradykinin directly from autologous kininogens by cleavage at two Arg-/- bonds

Forteza, R.; Lauredo, I.; Abraham, W.M.; Conner, G.E. Bronchial tissue kallikrein activity is regulated by hyaluronic acid binding (1999), Am. J. Respir. Cell Mol. Biol., 21, 666-674.
Organisms: Ovis aries
Natural substrates and products: polypeptide + H2O -> peptides
Substrates and products: D-Val-Leu-Arg-p-nitroanilide + H2O -> D-Val-Leu-Arg + p-nitroaniline; kininogen + H2O -> bradykinin + kinin heavy chain + kinin light chain (high-molecular weight kininogen); kininogen + H2O -> bradykinin + kinin heavy chain + kinin light chain (3 additional cleavage sites at Arg427, Arg437, and Arg457)
Activators (+): chymase (stimulation, in correlation with secretory leukoprotease inhibitor stimulation, in stimulated serous cells); hyaluronidase (increases K2 enzyme activity by digesting the K2-bound hyaluronic acid)
Inhibitors (-): hyaluronic acid (binds to the enzyme in vivo)
Localisation: extracellular (secretion by serous cells)
Source tissue: cell culture (primary, tracheal submucosal gland); mucous gland (tracheal, primary cell culture); serous gland; trachea (submucosal gland, primary cell culture)
pH optimum: 8.2 (assay at)
Temperature optimum: 37 °C (assay at)
Purification: partial
Names used: TK

Chen, V.C.; Chao, L.; Chao, J. Roles of the P1, P2, and P3 residues in determining inhibitory specificity of kallistatin toward human tissue kallikrein (2000), J. Biol. Chem., 275, 38457-38466.
Organisms: Homo sapiens
Natural substrates and products: polypeptide + H2O -> peptides
Substrates and products: D-Val-Leu-Arg-p-nitroanilide + H2O -> D-Val-Leu-Arg + p-nitroaniline
Inhibitors (-): kallistatin (complex formation, highly specific; kinetics; serine protease inhibitor, i.e. serpin, with unique P1 Phe; wild-type human kallistatin and mutants with amino acid substitutions at each P1, P2, or P3 residue, inhibitory potentials, overview)

Chen, V.C.; Chao, L.; Chao, J. A positively charged loop on the surface of kallistatin functions to enhance tissue kallikrein inhibition by acting as a secondary binding site for kallikrein (2000), J. Biol. Chem., 275, 40371-40377.
Organisms: Homo sapiens
Natural substrates and products: polypeptide + H2O -> peptides
Substrates and products: D-Val-Leu-Arg-p-nitroanilide + H2O -> D-Val-Leu-Arg + p-nitroaniline
Inhibitors (-): kallistatin (complex formation, highly specific; inhibitor protein mutants with amino acid substitutions of basic residues at a heparin binding site, which is essential for inhibition of kallikrein; positively charged loop on the surface of kallistatin enhances inhibition of tissue kallikrein by acting as a secondary binding site for kallikrein, model, chimeric mutants; serine protease inhibitor, i.e. serpin, with unique P1 Phe)

Melo, R.L.; Barbosa Pozzo, R.C.; Pimenta, D.C.; Perissutti, E.; Caliendo, G.; Santagada, V.; Juliano, L.; Juliano, M.A. Human tissue kallikrein S1 subsite recognition of non-natural basic amino acids (2001), Biochemistry, 40, 5226-5232.
Organisms: Homo sapiens
Reaction and mechanism: Preferential cleavage of Arg-/- bonds in small molecule substrates. Highly selective action to release kallidin (lysyl-bradykinin) from kininogen involves hydrolysis of Met-/- or Leu-/-. The rat enzyme is unusual in liberating bradykinin directly from autologous kininogens by cleavage at two Arg-/- bonds (S1 subsite accepts both Arg and Phe and has a preference for basic residues)
Natural substrates and products: polypeptide + H2O -> peptides
Substrates and products: low-molecular-weight kininogen + H2O -> kallidin + kinin (product: kallidin is Lys-bradykinin); no activity with substrate o-aminobenzoyl-FXSRQ-N-(2,4-dinitrophenyl)ethylene diamine harboring at position X a non-natural amino acid like 4-guanidine phenylalanine, 3-pyridylalanine, 4-(aminomethyl)cyclohexylalanine, 4-(aminomethyl)-N-isopropylphenylalanine, 4-piperidinylalanine, and 4-(aminocyclohexyl)alanine; K1, sustrate specificty of S1 subsite, accepts both Arg and Phe; no activity with substrate o-aminobenzoyl-GFSPFXSSRPQ-N-(2,4-dinitrophenyl)ethylene diamine harboring at position X a non-natural amino acid like 4-guanidine phenylalanine, 3-pyridylalanine, and 4-(aminomethyl)cyclohexylalanine; o-aminobenzoyl-GFSPF-4-(aminocyclohexyl)alanine-SSRPQ-N-(2,4-dinitrophenyl)ethylene diamine + H2O -> ? (synthetic internally quenched fluorescent peptides with substitution for a non-natural amino acid, sequence is based on the human kininogen sequence at the C-terminal region of bradykinin); o-aminobenzoyl-GFSPF-4-(aminomethyl)-N-isopropylphenylalanine-SSRPQ-N-(2,4-dinitrophenyl)ethylene diamine + H2O -> ? (synthetic internally quenched fluorescent peptides with substitution for a non-natural amino acid, sequence is based on the human kininogen sequence at the C-terminal region of bradykinin); o-aminobenzoyl-GFSPF-4-(aminomethyl)phenylalanine-SSRPQ-N-(2,4-dinitrophenyl)ethylene diamine + H2O -> ? (synthetic internally quenched fluorescent peptides with substitution for a non-natural amino acid, sequence is based on the human kininogen sequence at the C-terminal region of bradykinin); o-aminobenzoyl-GFSPF-4-piperidinylalanine-SSRPQ-N-(2,4-dinitrophenyl)ethylene diamine + H2O -> ? (synthetic internally quenched fluorescent peptides with substitution for a non-natural amino acid, sequence is based on the human kininogen sequence at the C-terminal region of bradykinin); o-aminobenzoyl-GFSPF-Nim-(dimethyl)histidine-SSRPQ-N-(2,4-dinitrophenyl)ethylene diamine + H2O -> ? (synthetic internally quenched fluorescent peptides with substitution for a non-natural amino acid, sequence is based on the human kininogen sequence at the C-terminal region of bradykinin); o-aminobenzoyl-Phe-4-(aminomethyl)phenylalanine-Ser-Arg-Gln-N-(2,4-dinitrophenyl)ethylene diamine + H2O -> o-aminobenzoyl-Phe-4-(aminomethyl)phenylalanine-Ser-Arg + Gln-N-(2,4-dinitrophenyl)ethylene diamine (synthetic internally quenched fluorescent peptides with substitution for a non-natural amino acid, sequence is based on the human kininogen sequence at the C-terminal region of bradykinin); o-aminobenzoyl-Phe-Nim-(dimethyl)histidine-Ser-Arg-Gln-N-(2,4-dinitrophenyl)ethylene diamine + H2O -> o-aminobenzoyl-Phe-Nim-(dimethyl)histidine-Ser-Arg + Gln-N-(2,4-dinitrophenyl)ethylene diamine (synthetic internally quenched fluorescent peptides with substitution for a non-natural amino acid, sequence is based on the human kininogen sequence at the C-terminal region of bradykinin)
Inhibitors (-): o-aminobenzoyl-F-4-(aminomethyl)cyclohexylalanine-SRQ-N-(2,4-dinitrophenyl)ethylene diamine (K1, highly specific)
Ki: 0.00005 mM for o-aminobenzoyl-F-4-(aminomethyl)cyclohexylalanine-SRQ-N-(2,4-dinitrophenyl)ethylene diamine (pH 9.0, 37°C)
KM: 0.0003 mM for o-aminobenzoyl-GFSPF-4-(aminomethyl)phenylalanine-SSRPQ-N-(2,4-dinitrophenyl)ethylene diamine (pH 9.0, 37°C); 0.00064 mM for o-aminobenzoyl-GFSPF-4-piperidinylalanine-SSRPQ-N-(2,4-dinitrophenyl)ethylene diamine (pH 9.0, 37°C); 0.0007 mM for o-aminobenzoyl-GFSPF-4-(aminocyclohexyl)alanine-SSRPQ-N-(2,4-dinitrophenyl)ethylene diamine (pH 9.0, 37°C); 0.0007 mM for o-aminobenzoyl-Phe-Nim-(dimethyl)histidine-Ser-Arg-Gln-N-(2,4-dinitrophenyl)ethylene diamine (pH 9.0, 37°C); 0.001 mM for o-aminobenzoyl-GFSPF-Nim-(dimethyl)histidine-SSRPQ-N-(2,4-dinitrophenyl)ethylene diamine (pH 9.0, 37°C); 0.0036 mM for o-aminobenzoyl-Phe-4-(aminomethyl)phenylalanine-Ser-Arg-Gln-N-(2,4-dinitrophenyl)ethylene diamine (pH 9.0, 37°C); 0.0038 mM for o-aminobenzoyl-GFSPF-4-(aminomethyl)-N-isopropylphenylalanine-SSRPQ-N-(2,4-dinitrophenyl)ethylene diamine (pH 9.0, 37°C)
kcat: 0.51 s-1 for o-aminobenzoyl-GFSPF-4-(aminocyclohexyl)alanine-SSRPQ-N-(2,4-dinitrophenyl)ethylene diamine (pH 9.0, 37°C); 0.61 s-1 for o-aminobenzoyl-GFSPF-4-piperidinylalanine-SSRPQ-N-(2,4-dinitrophenyl)ethylene diamine (pH 9.0, 37°C); 0.81 s-1 for o-aminobenzoyl-GFSPF-4-(aminomethyl)-N-isopropylphenylalanine-SSRPQ-N-(2,4-dinitrophenyl)ethylene diamine (pH 9.0, 37°C); 1 s-1 for o-aminobenzoyl-Phe-4-(aminomethyl)phenylalanine-Ser-Arg-Gln-N-(2,4-dinitrophenyl)ethylene diamine (pH 9.0, 37°C); 1.2 s-1 for o-aminobenzoyl-Phe-Nim-(dimethyl)histidine-Ser-Arg-Gln-N-(2,4-dinitrophenyl)ethylene diamine (pH 9.0, 37°C); 1.8 s-1 for o-aminobenzoyl-GFSPF-4-(aminomethyl)phenylalanine-SSRPQ-N-(2,4-dinitrophenyl)ethylene diamine (pH 9.0, 37°C); 2.1 s-1 for o-aminobenzoyl-GFSPF-Nim-(dimethyl)histidine-SSRPQ-N-(2,4-dinitrophenyl)ethylene diamine (pH 9.0, 37°C)
Localisation: extracellular (secretion)
Source tissue: urine
pH optimum: 9 (assay at)
Temperature optimum: 37 °C (assay at)

Clements, J.; Hooper, J.; Dong, Y.; Harvey, T. The expanded human kallikrein (KLK) gene family: genomic organisation, tissue-specific expression and potential functions (2001), Biol. Chem., 382, 5-14.
Organisms: Homo sapiens
Protein: KLK1 (P06870) (gene KLK1)
Natural substrates and products: kininogen + H2O -> kallidin + kinin heavy chain + kinin light chain; polypeptide + H2O -> peptides
Substrates and products: low-molecular-weight kininogen + H2O -> kallidin + kinin (product: kallidin is Lys-bradykinin)
Source tissue: endometrium; kidney; ovary; pancreas; salivary gland
Cloning: genetic organization and structure of the kallikrein gene family, clustered on chromosome 19q13.3-q13.4
Names used: K1; tissue kallikrein

Kamada, M.; Ikekita, M.; Kurahashi, T.; Aoki, K.; Kizuki, K.; Moriya, H.; Sweeley, C.C.; Kamo, M.; Tsugita, A. Generation of a different type of beta-kallikrein from porcine pancreatic alpha-kallikrein by the action of chymotrypsin--observation of proteolytic processing occurring around "kallikrein autolysis loop" region (1990), Chem. Pharm. Bull., 38, 1053-1057.
Organisms: Sus scrofa
Protein: different forms of beta-kallikrein, i.e. Cbeta-kallikrein, Abeta-kallikrein, and Tbeta-kallikrein, are built from alpha-kallikrein via chymotrypsin digestion
Natural substrates and products: polypeptide + H2O -> peptides
Substrates and products: N-alpha-benzoyl-L-Arg ethyl ester + H2O -> N-alpha-benzoyl-L-Arg + ethanol; N-alpha-tosyl-L-arginine methyl ester + H2O -> N-alpha-tosyl-L-arginine + methanol
KM: 0.022 mM for N-alpha-tosyl-L-arginine methyl ester (Cbeta-kallikrein, pH 8.0, 25°C); 0.039 mM for N-alpha-tosyl-L-arginine methyl ester (alpha-kallikrein, pH 8.0, 25°C); 0.048 mM for N-alpha-tosyl-L-arginine methyl ester (Abeta-kallikrein, pH 8.0, 25°C); 0.08 mM for N-alpha-benzoyl-L-arginine ethyl ester (Cbeta-kallikrein, pH 8.0, 25°C); 0.109 mM for N-alpha-benzoyl-L-arginine ethyl ester (Abeta-kallikrein, pH 8.0, 25°C); 0.117 mM for N-alpha-tosyl-L-arginine methyl ester (Tbeta-kallikrein, pH 8.0, 25°C); 0.234 mM for N-alpha-benzoyl-L-arginine ethyl ester (alpha-kallikrein, pH 8.0, 25°C); 0.333 mM for N-alpha-benzoyl-L-arginine ethyl ester (Tbeta-kallikrein, pH 8.0, 25°C)
kcat: 2.35 s-1 for N-alpha-tosyl-L-arginine methyl ester (Cbeta-kallikrein, pH 8.0, 25°C); 2.75 s-1 for N-alpha-tosyl-L-arginine methyl ester (Abeta-kallikrein, pH 8.0, 25°C); 3.13 s-1 for N-alpha-tosyl-L-arginine methyl ester (alpha-kallikrein, pH 8.0, 25°C); 9.38 s-1 for N-alpha-tosyl-L-arginine methyl ester (Tbeta-kallikrein, pH 8.0, 25°C); 53.8 s-1 for N-alpha-benzoyl-L-arginine ethyl ester (Tbeta-kallikrein, pH 8.0, 25°C); 62.5 s-1 for N-alpha-benzoyl-L-arginine ethyl ester (alpha-kallikrein, pH 8.0, 25°C); 81.6 s-1 for N-alpha-benzoyl-L-arginine ethyl ester (Abeta-kallikrein, pH 8.0, 25°C); 100 s-1 for N-alpha-benzoyl-L-arginine ethyl ester (Cbeta-kallikrein, pH 8.0, 25°C)

Sakamoto, W.; Yoshikawa, K.; Uehara, S.; Nishikaze, O. Characterization of human salivary kallikrein: reactivities to human plasma kininogens and proteinase inhibitors (1983), J. Biochem., 93, 833-838.
Organisms: Homo sapiens
Natural substrates and products: polypeptide + H2O -> peptides
Substrates and products: kininogen + H2O -> kinin + ? (acts preferentially in low molecular weight kininogen)
Inhibitors (-): alpha1-antitrypsin
Source tissue: salivary gland
pH optimum: 8 (assay at)
Temperature optimum: 37 °C (assay at)

Katz, B.A.; Liu, B.; Barnes, M.; Springman, E.B. Crystal structure of recombinant human tissue kallikrein at 2.0 A resolution (1998), Protein Sci., 7, 875-885.
Organisms: Homo sapiens
Natural substrates and products: involved in blood pressure regulation and inflammation processes; polypeptide + H2O -> peptides
Inhibitors (-): Zn2+-dependent small-molecule competitive inhibitor
Ki: 0.0033 mM for Zn2+-dependent small-molecule competitive inhibitor
Variants: Y228A (enlarges the S1 pocket)
Crystal structure: enzyme expressed in a deglycosylated form at high levels in Pichia pastoris, structure analysis
Purification: enzyme expressed in a deglycosylated form at high levels in Pichia pastoris

Lövgren, J.; Airas, K.; Lilja, H. Enzymatic action of human glandular kallikrein 2 (hK2). Substrate specificity and regulation by Zn2+ and extracellular protease inhibitors (1999), Eur. J. Biochem., 262, 781-789.
Organisms: Homo sapiens
Natural substrates and products: likely the physiological activator of the zymogen form of prostate-specific antigen in the prostate; polypeptide + H2O -> peptides
Substrates and products: Ala-Ala-Arg-7-amido-4-methylcoumarin + H2O -> Ala-Ala-Arg + 7-amino-4-methylcoumarin; Ala-Arg-Arg-7-amido-4-methylcoumarin + H2O -> Ala-Arg-Arg + 7-amino-4-methylcoumarin; Fibronectin + H2O -> ?; Leu-Leu-Arg-7-amido-4-methylcoumarin + H2O -> Leu-Leu-Arg + 7-amino-4-methylcoumarin; Pro-Phe-Arg-7-amido-4-methylcoumarin + H2O -> Pro-Phe-Arg + 7-amino-4-methylcoumarin; Pro-Phe-Arg-Arg-7-amido-4-methylcoumarin + H2O -> Pro-Phe-Arg-Arg + 7-amino-4-methylcoumarin; pro-urokinase + H2O -> urokinase; semenogelin I + H2O -> semenogelin I fragments; semenogelin II + H2O -> semenogelin II fragments; Val-Pro-Arg-7-amido-4-methylcoumarin + H2O -> Val-Pro-Arg + 7-amino-4-methylcoumarin; Val-Pro-Arg-Arg-7-amido-4-methylcoumarin + H2O -> Val-Pro-Arg-Arg + 7-amino-4-methylcoumarin; zymogen of prostate-specific antigen + H2O -> prostate-specific antigen + APLILSR
Inhibitors (-): antipain (weak); leupeptin (weak); Protein C inhibitor; Zn2+
Ki: 0.000000025 mM for Protein C inhibitor (pH 7.5, 37°C)
KM: 0.02 mM for Ala-Arg-Arg-7-amido-4-methylcoumarin (pH 7.5, 37°C); 0.04 mM for Pro-Phe-Arg-Arg-7-amido-4-methylcoumarin (pH 7.5, 37°C); 0.048 mM for Val-Pro-Arg-Arg-7-amido-4-methylcoumarin (pH 7.5, 37°C); 0.071 mM for Leu-Leu-Arg-7-amido-4-methylcoumarin (pH 7.5, 37°C)
kcat: 0.0267 s-1 for Val-Pro-Arg-Arg-7-amido-4-methylcoumarin (pH 7.5, 37°C); 0.04 s-1 for Leu-Leu-Arg-7-amido-4-methylcoumarin (pH 7.5, 37°C); 0.12 s-1 for Ala-Arg-Arg-7-amido-4-methylcoumarin (pH 7.5, 37°C); 0.917 s-1 for Pro-Phe-Arg-Arg-7-amido-4-methylcoumarin (pH 7.5, 37°C)
Source tissue: prostate gland
pH optimum: 7.5 (assay at); 8
pH range: 6.5-9.5 (pH 6.5: about 30% of maximal activity, pH 9.5: about 40% of maximal activity)
Temperature optimum: 37 °C (assay at)

Wang, C.; Tang, C.Q.; Zhou, G.X.; Chao, L.; Chao, J. Biochemical characterization and substrate specificity of rat prostate kallikrein (S3): comparison with tissue kallikrein, tonin and T-kininogenase (1992), Biochim. Biophys. Acta, 1121, 309-316.
Organisms: Rattus norvegicus
Natural substrates and products: polypeptide + H2O -> peptides
Substrates and products: angiotensin I + H2O -> ? (reaction with prostate enzyme, very low reaction with submandibular enzyme); angiotensinogen + H2O -> ? (reaction with prostate enzyme, no reaction with submandibular enzyme); kininogen + H2O -> kinin + ? (rat low molecular weight kininogen and bovine low molecular weight kininogen, T-kininogen)
Inhibitors (-): antipain; benzamidine; leupeptin; Soybean trypsin inhibitor
Source tissue: submandibular gland
Subunits: x * 14000 + x * 18000, SDS-PAGE under reducing conditions; x * 32000, K2, SDS-PAGE; x * 28000, SDS-PAGE in absence of a reducing agent
Molecular weight: 14000 Da (x * 14000 + x * 18000, SDS-PAGE under reducing conditions); 18000 Da (x * 14000 + x * 18000, SDS-PAGE under reducing conditions); 28000 Da (x * 28000, SDS-PAGE in absence of a reducing agent); 32000 Da (x * 32000, K2, SDS-PAGE)
pH optimum: 8.5 (kinin releasing activity, prostate)
pH range: 8-10 (pH 8.0: about 60% of maximal activity, pH 10.0: about 55% of maximal activity, kinin releasing activity, prostate)
Purification: 58fold

Charlesworth, M.C.; Young, C.Y.; Miller, V.M.; Tindall, D.J. Kininogenase activity of prostate-derived human glandular kallikrein (hK2) purified from seminal fluid (1999), J. Androl., 20, 220-229.
Organisms: Homo sapiens
Natural substrates and products: kininogen + H2O -> bradykinin + kinin heavy chain + kinin light chain (important role in bradykinin release in seminal fluid); polypeptide + H2O -> peptides
Substrates and products: H-D-Pro-Phe-Arg-7-amido-4-methylcoumarin + H2O -> H-D-Pro-Phe-Arg + 7-amino-4-methylcoumarin (i.e. S-2302); kininogen + H2O -> bradykinin + kinin (high-molecular weight kininogen); kininogen + H2O -> bradykinin + kinin (3 additional claevage sites at Arg427, Arg437, and Arg457)
Inhibitors (-): Protein C inhibitor (covalent complex formation with K2)
Source tissue: prostate gland (prostate-specific); semen
Subunits: x * 32000, K2, SDS-PAGE
Molecular weight: 32000 Da (x * 32000, K2, SDS-PAGE)
pH optimum: 8.2 (assay at)
Temperature optimum: 37 °C (assay at)
Purification: glandular kallikrein, 5000fold, to homogeneity

Saedi, M.S.; Zhu, Z.; Marker, K.; Liu, R.S.; Carpenter, P.M.; Rittenhouse, H.; Mikolajczyk, S.D. Human kallikrein 2 (hK2), but not prostate-specific antigen (PSA), rapidly complexes with protease inhibitor 6 (PI-6) released from prostate carcinoma cells (2001), Int. J. Cancer, 94, 558-563.
Organisms: Homo sapiens
Natural substrates and products: polypeptide + H2O -> peptides
Inhibitors (-): protease inhibitor-6 (from prostate, increased expression in prostate carcinoma; intracellular serine protease inhibitor with both antitrypsin and antichymotrypsin activity; rapid complex formation with the enzyme, involved in neoplastic progression)
Localisation: extracellular (secretion)
Source tissue: prostate cancer cell (increased expression); prostate gland
Application: medicine (enzyme complexed with prostate protease inhibitor-6 may be a naturally occuring marker of tissue damage and necrosis associated with neoplasia); medicine (enzyme is a diagnostic marker for prostate cancer)
Names used: K2

Rehault, S.; Monget, P.; Mazerbourg, S.; Tremblay, R.; Gutman, N.; Gauthier, F.; Moreau, T. Insulin-like growth factor binding proteins (IGFBPs) as potential physiological substrates for human kallikreins hK2 and hK3 (2001), Eur. J. Biochem., 268, 2960-2968.
Organisms: Homo sapiens
Natural substrates and products: insulin-like growth factor binding proteins -> ? (i.e. IGFBP); insulin-like growth factor binding proteins -> ? (degradation of IGFBP 2-5); insulin-like growth factor binding proteins -> ? (enhancement of IGF bioavailability, role in tumor progression); polypeptide + H2O -> peptides
Substrates and products: insulin-like growth factor binding proteins -> insulin-like growth factor binding protein fragments (i.e. IGFBP; product: identification of products); insulin-like growth factor binding proteins -> insulin-like growth factor binding protein fragments (degradation of IGFBP 2-5; product: identification of products)
Activators (+): not affected by heparin
Inhibitors (-): Aprotinin; not affected by heparin
Localisation: extracellular (secretion)
Source tissue: seminal plasma
Names used: K2

Yousef, G.M.; Diamandis, E.P. Expanded human tissue kallikrein family-a novel panel of cancer biomarkers (2002), Tumour Biol., 23, 185-192.
Organisms: Homo sapiens
Protein: kallikrein genes are located in a cluster on chromosome 19q13.4; glandular kallikrein
Natural substrates and products: polypeptide + H2O -> peptides
Substrates and products: zymogen of urokinase-type plasminogen activator + H2O -> urokinase-type plasminogen activator (activation of inactive zymogen to mature active enzyme)
Specific activity: 1.53 µmol/min/mg
Application: medicine (diagnostic marker for ovarian cancer); medicine (enzyme is a diagnostic marker for prostate cancer)
Names used: K2

Cloutier, S.M.; Chagas, J.R.; Mach, J.P.; Gygi, C.M.; Leisinger, H.J.; Deperthes, D. Substrate specificity of human kallikrein 2 (hK2) as determined by phage display technology (2002), Eur. J. Biochem., 269, 2747-2754.
Organisms: Homo sapiens
Reaction and mechanism: Preferential cleavage of Arg-/- bonds in small molecule substrates. Highly selective action to release kallidin (lysyl-bradykinin) from kininogen involves hydrolysis of Met-/- or Leu-/-. The rat enzyme is unusual in liberating bradykinin directly from autologous kininogens by cleavage at two Arg-/- bonds (strict preference for Arg in P1 position, wich is further enhanced by Ser in P1' position)
Natural substrates and products: involved in prostate cancer development; polypeptide + H2O -> peptides
Substrates and products: D-Val-Leu-Arg-p-nitroanilide + H2O -> D-Val-Leu-Arg + p-nitroaniline (weak activity); Fibronectin + H2O -> ?; substrate specificty study by phage display; protein C inhibitor + H2O -> ?; semenogelin I + H2O -> semenogelin I fragments; semenogelin II + H2O -> semenogelin II fragments
Specific activity: 96.5 µmol/min/mg

Beaufort, N.; Debela, M.; Creutzburg, S.; Kellermann, J.; Bode, W.; Schmitt, M.; Pidard, D.; Magdolen, V. Interplay of human tissue kallikrein 4 (hK4) with the plasminogen activation system: hK4 regulates the structure and functions of the urokinase-type plasminogen activator receptor (uPAR) (2006), Biol. Chem., 387, 217-222.
Organisms: Homo sapiens
Natural substrates and products: tissue kallikrein 4 regulates the structure and functions of the tumor-associated urokinase-type plasminogen activator receptor
Names used: tissue kallikrein 4

Olsson, A.Y.; Bjartell, A.; Lilja, H.; Lundwall, A. Expression of prostate-specific antigen (PSA) and human glandular kallikrein 2 (hK2) in ileum and other extraprostatic tissues (2005), Int. J. Cancer, 113, 290-297.
Organisms: Homo sapiens
Source tissue: epidermis; epididymis (secretory epithelial cell); epithelial cell (secretory epithelial cells tf trachea, thyroid gland, mammary gland, salivary gland, jejunum, ileum, epididymis, seminal vesicle and urethra); ileum (secretory epithelial cell); jejunum (secretory epithelial cell); Leydig cell; mammary gland (secretory epithelial cell); salivary gland (secretory epithelial cell); seminal vesicle (secretory epithelial cell); thyroid gland (secretory epithelial cell); trachea (secretory epithelial cell); urethra (secretory epithelial cell)
Names used: glandular kallikrein 2

Fogaca, S.E.; Melo, R.L.; Pimenta, D.C.; Hosoi, K.; Juliano, L.; Juliano, M.A. Differences in substrate and inhibitor sequence specificity of human, mouse and rat tissue kallikreins (2004), Biochem. J., 380, 775-781.
Organisms: Homo sapiens, Mus musculus, Rattus norvegicus
Substrates and products: D-Pro-Phe-Arg-4-methylcoumarin-7-amide + H2O -> ? [Mus musculus, Homo sapiens, Rattus norvegicus]; D-Pro-Phe-Phe-4-methylcoumarin-7-amide + H2O -> ? [Mus musculus, Homo sapiens, Rattus norvegicus]; o-aminobenzoyl-GFSPFRAPRVQ-ethylenediamine 2,4-dinitrophenol + H2O -> o-aminobenzoyl-GFSPFR + APRVQ-ethylenediamine 2,4-dinitrophenol + o-aminobenzoyl-GFSPF + RAPRVQ-ethylenediamine 2,4-dinitrophenol (preferentially hydrolyzed at Phe-Arg bond compared with Phe-Arg) [Mus musculus, Homo sapiens, Rattus norvegicus]; o-aminobenzoyl-GFSPFRSVTVQ-ethylenediamine 2,4-dinitrophenol + H2O -> o-aminobenzoyl-GFSPFR + SVTVQ-ethylenediamine 2,4-dinitrophenol [Mus musculus, Homo sapiens, Rattus norvegicus]; o-aminobenzoyl-MTEMARRPPGFSPFRSVTVQ-NH2 + H2O -> o-aminobenzoyl-MTEMAR + RPPGFSPFR + SVTVQ-NH2 (product: RPPGFSPFR is bradykinin) [Mus musculus, Homo sapiens, Rattus norvegicus]; o-aminobenzoyl-MTEMARRPQ-ethylenediamine 2,4-dinitrophenol + H2O -> o-aminobenzoyl-MTEMAR + RPQ-ethylenediamine 2,4-dinitrophenol [Mus musculus, Homo sapiens, Rattus norvegicus]; o-aminobenzoyl-MTSVIRRPPGFSPFRAPRV-NH2 + H2O -> des[Arg9] bradykinin + ? (preferential hydrolysis of Phe-Arg compared with Arg-Ala bond, preferential release of des[Arg9] bradykinin) [Homo sapiens]; o-aminobenzoyl-MTSVIRRPPGFSPFRAPRV-NH2 + H2O -> o-aminobenzoyl-MTSVIR + RPPGFSPFR + APRV-NH2 (product: RPPGFSPFR is bradykinin) [Mus musculus, Rattus norvegicus]; o-aminobenzoyl-MTSVIRRPQ-ethylenediamine 2,4-dinitrophenol + H2O -> o-aminobenzoyl-MTSVIR + RPQ-ethylenediamine 2,4-dinitrophenol (slow hydrolysis) [Mus musculus, Homo sapiens, Rattus norvegicus]; o-aminobenzoyl-Phe-Arg-Arg--ethylenediamine 2,4-dinitrophenol + H2O -> o-aminobenzoyl-Phe-Arg + Arg-ethylenediamine 2,4-dinitrophenol (slow hydrolysis) [Homo sapiens]; o-aminobenzoyl-Phe-Arg-Arg-ethylenediamine 2,4-dinitrophenol + H2O -> o-aminobenzoyl-Phe-Arg + Arg-ethylenediamine 2,4-dinitrophenol (slow hydrolysis) [Mus musculus, Rattus norvegicus]; o-aminobenzoyl-Phe-Arg-Lys-GFSPFRSVTVQ-ethylenediamine 2,4-dinitrophenol + H2O -> o-aminobenzoyl-Phe-Arg + Lys-ethylenediamine 2,4-dinitrophenol (slow hydrolysis) [Mus musculus, Homo sapiens, Rattus norvegicus]
KM: 0.00017 mM for o-aminobenzoyl-GFSPFRSVTVQ-ethylenediamine 2,4-dinitrophenol [Mus musculus]; 0.00018 mM for D-Pro-Phe-Arg-4-methylcoumarin-7-amide (37°C, pH 8.5) [Mus musculus]; 0.0002 mM for o-aminobenzoyl-Phe-Arg-Arg-ethylenediamine 2,4-dinitrophenol [Rattus norvegicus]; 0.00024 mM for o-aminobenzoyl-Phe-Arg-Lys-GFSPFRSVTVQ-ethylenediamine 2,4-dinitrophenol [Rattus norvegicus]; 0.00033 mM for o-aminobenzoyl-Phe-Arg-Arg-ethylenediamine 2,4-dinitrophenol [Mus musculus]; 0.00077 mM for o-aminobenzoyl-Phe-Arg-Lys-GFSPFRSVTVQ-ethylenediamine 2,4-dinitrophenol [Mus musculus]; 0.00096 mM for o-aminobenzoyl-GFSPFRAPRVQ-ethylenediamine 2,4-dinitrophenol [Mus musculus]; 0.001 mM for D-Pro-Phe-Phe-4-methylcoumarin-7-amide (37°C, pH 8.5) [Rattus norvegicus]; 0.00147 mM for o-aminobenzoyl-GFSPFRAPRVQ-ethylenediamine 2,4-dinitrophenol [Rattus norvegicus]; 0.0015 mM for D-Pro-Phe-Arg-4-methylcoumarin-7-amide (37°C, pH 8.5) [Rattus norvegicus]; 0.0021 mM for o-aminobenzoyl-GFSPFRSVTVQ-ethylenediamine 2,4-dinitrophenol [Homo sapiens]; 0.00223 mM for o-aminobenzoyl-MTSVIRRPQ-ethylenediamine 2,4-dinitrophenol [Rattus norvegicus]; 0.0024 mM for o-aminobenzoyl-MTSVIRRPQ-ethylenediamine 2,4-dinitrophenol [Mus musculus]; 0.00251 mM for o-aminobenzoyl-GFSPFRSVTVQ-ethylenediamine 2,4-dinitrophenol [Rattus norvegicus]; 0.0027 mM for D-Pro-Phe-Phe-4-methylcoumarin-7-amide (37°C, pH 8.5) [Mus musculus]; 0.003 mM for o-aminobenzoyl-MTEMARRPQ-ethylenediamine 2,4-dinitrophenol [Mus musculus]; 0.0031 mM for D-Pro-Phe-Arg-4-methylcoumarin-7-amide (37°C, pH 8.5) [Homo sapiens]; 0.00616 mM for o-aminobenzoyl-MTEMARRPQ-ethylenediamine 2,4-dinitrophenol [Rattus norvegicus]; 0.00735 mM for o-aminobenzoyl-MTEMARRPQ-ethylenediamine 2,4-dinitrophenol [Homo sapiens]; 0.07 mM for D-Pro-Phe-Phe-4-methylcoumarin-7-amide (37°C, pH 8.5) [Homo sapiens]
kcat: for o-aminobenzoyl-MTSVIRRPQ-ethylenediamine 2,4-dinitrophenol [Rattus norvegicus]; 0.05 s-1 for D-Pro-Phe-Phe-4-methylcoumarin-7-amide (37°C, pH 8.5) [Rattus norvegicus]; 0.085 s-1 for D-Pro-Phe-Phe-4-methylcoumarin-7-amide (37°C, pH 8.5) [Mus musculus]; 0.73 s-1 for o-aminobenzoyl-MTEMARRPQ-ethylenediamine 2,4-dinitrophenol [Homo sapiens]; 0.8 s-1 for o-aminobenzoyl-MTEMARRPQ-ethylenediamine 2,4-dinitrophenol [Rattus norvegicus]; 1.49 s-1 for o-aminobenzoyl-MTEMARRPQ-ethylenediamine 2,4-dinitrophenol [Mus musculus]; 3.1 s-1 for o-aminobenzoyl-GFSPFRSVTVQ-ethylenediamine 2,4-dinitrophenol [Homo sapiens]; 3.18 s-1 for D-Pro-Phe-Arg-4-methylcoumarin-7-amide (37°C, pH 8.5) [Mus musculus]; 3.2 s-1 for D-Pro-Phe-Arg-4-methylcoumarin-7-amide (37°C, pH 8.5) [Rattus norvegicus]; 3.27 s-1 for o-aminobenzoyl-MTSVIRRPQ-ethylenediamine 2,4-dinitrophenol [Mus musculus]; 3.6 s-1 for D-Pro-Phe-Arg-4-methylcoumarin-7-amide (37°C, pH 8.5) [Homo sapiens]; 5.86 s-1 for o-aminobenzoyl-MTSVIRRPQ-ethylenediamine 2,4-dinitrophenol [Rattus norvegicus]; 6.6 s-1 for o-aminobenzoyl-GFSPFRAPRVQ-ethylenediamine 2,4-dinitrophenol [Mus musculus]; 7 s-1 for o-aminobenzoyl-GFSPFRSVTVQ-ethylenediamine 2,4-dinitrophenol [Mus musculus]; 12 s-1 for o-aminobenzoyl-GFSPFRAPRVQ-ethylenediamine 2,4-dinitrophenol [Rattus norvegicus]; 12.5 s-1 for D-Pro-Phe-Phe-4-methylcoumarin-7-amide (37°C, pH 8.5) [Homo sapiens]; 12.7 s-1 for o-aminobenzoyl-Phe-Arg-Arg-ethylenediamine 2,4-dinitrophenol [Mus musculus]; 14.7 s-1 for o-aminobenzoyl-GFSPFRSVTVQ-ethylenediamine 2,4-dinitrophenol [Rattus norvegicus]; 18.4 s-1 for o-aminobenzoyl-Phe-Arg-Lys-GFSPFRSVTVQ-ethylenediamine 2,4-dinitrophenol [Mus musculus]; 18.7 s-1 for o-aminobenzoyl-Phe-Arg-Arg-ethylenediamine 2,4-dinitrophenol [Rattus norvegicus]; 21.8 s-1 for o-aminobenzoyl-Phe-Arg-Lys-GFSPFRSVTVQ-ethylenediamine 2,4-dinitrophenol [Rattus norvegicus]; 95.3 s-1 for D-Pro-Phe-Arg-4-methylcoumarin-7-amide (37°C, pH 8.5) [Rattus norvegicus]

Memari, N.; Grass, L.; Nakamura, T.; Karakucuk, I.; Diamandis, E.P. Human tissue kallikrein 9: production of recombinant proteins and specific antibodies (2006), Biol. Chem., 387, 733-740.
Organisms: Homo sapiens
Localisation: cytosol
Source tissue: seminal vesicle; testis
Cloning: production of pro-form of tissue kallikrein 9 in Escherichia coli cells. Production of tissue kallikrein 9 in CHO cells
Purification: recombinant
Names used: tissue kallikrein 9

Rosatelli, T.B.; Roselino, A.M.; Dellalibera-Joviliano, R.; Reis, M.L.; Donadi, E.A. Increased activity of plasma and tissue kallikreins, plasma kininase II and salivary kallikrein in pemphigus foliaceus (fogo selvagem) (2005), Br. J. Dermatol., 152, 650-657.
Organisms: Homo sapiens
Protein: patients with pemphigus foliaceus (autoimmune blistering disease) and control
Substrates and products: D-Val-Leu-Arg-p-nitroanilide + H2O -> D-Val-Leu-Arg + p-nitroaniline
Source tissue: blood plasma (activity in plasma of patients with pemphigus foliaceus is significantly increased compared with controls)
Names used: tissue kallikrein

Luo, L.Y.; Shan, S.J.; Elliott, M.B.; Soosaipillai, A.; Diamandis, E.P. Purification and characterization of human kallikrein 11, a candidate prostate and ovarian cancer biomarker, from seminal plasma (2006), Clin. Cancer Res., 12, 742-750.
Organisms: Homo sapiens
Protein: KLK11 (Q9UBX7)
Substrates and products: Gln-Ala-Arg-7-amido-4-methylcoumarin + H2O -> Gln-Ala-Arg + 7-amino-4-methylcoumarin; Gly-Pro-Arg-7-amido-4-methylcoumarin + H2O -> Gly-Pro-Arg + 7-amino-4-methylcoumarin; the enzyme cleaves synthetic peptides after arginine but not lysine residues. It does not cleave chymotrypsin; Phe-Ser-Arg-7-amido-4-methylcoumarin + H2O -> Phe-Ser-Arg + 7-amino-4-methylcoumarin; Pro-Phe-Arg-7-amido-4-methylcoumarin + H2O -> Pro-Phe-Arg + 7-amino-4-methylcoumarin; Val-Pro-Arg-7-amido-4-methylcoumarin + H2O -> Val-Pro-Arg + 7-amino-4-methylcoumarin
Inhibitors (-): (4-amidino-phenyl)-methane-sulfonyl fluoride (2.5 mM, complete inhibition); Aprotinin (up to 40% inhibition); hK11-specific monoclonal antibody (up to 40% inhibition)
KM: 0.27 mM for Gln-Ala-Arg-7-amido-4-methylcoumarin (37°C, pH 7.5); 0.28 mM for Val-Pro-Arg-7-amido-4-methylcoumarin (37°C, pH 7.5); 0.44 mM for Phe-Ser-Arg-7-amido-4-methylcoumarin (37°C, pH 7.5); 0.53 mM for Pro-Phe-Arg-7-amido-4-methylcoumarin (37°C, pH 7.5); 1.18 mM for Gly-Pro-Arg-7-amido-4-methylcoumarin (37°C, pH 7.5)
kcat: 0.0035 s-1 for Gly-Pro-Arg-7-amido-4-methylcoumarin (37°C, pH 7.5); 0.0038 s-1 for Gln-Ala-Arg-7-amido-4-methylcoumarin (37°C, pH 7.5); 0.0065 s-1 for Phe-Ser-Arg-7-amido-4-methylcoumarin (37°C, pH 7.5); 0.0075 s-1 for Val-Pro-Arg-7-amido-4-methylcoumarin (37°C, pH 7.5); 0.031 s-1 for Pro-Phe-Arg-7-amido-4-methylcoumarin (37°C, pH 7.5)
Source tissue: seminal plasma
Subunits: x * 40000, SDS-PAGE
Molecular weight: about 40% of human tissue kallikrein 11 (40000 Da) is enzymatically active, whereas the rest is inactivated by internal cleavage after Arg156 which generates two peptides of 20000 Da, connected by internal disulfide bonds; 40000 Da (x * 40000, SDS-PAGE)
pH optimum: 7.5 (hydrolysis of Pro-Phe-Arg-7-amido-4-methylcoumarin)
Names used: hK11; KLK11; tissue kallikrein 11